Compound: Sudan III
KEGG compound C19527
Also called: C.I. Solvent Red 23

## Properties
- Formula: C22H16N4O
- Exact mass: 352.1324
- Mol weight: 352.39

## Cross-references
- CAS: 85-86-9
- PubChem: 124490199
- ChEBI: 82535
